Organism: Homo sapiens
Source: UniProt keyword, keyword

Members (16):
1. CD151, COL17A1, COL7A1, DSP, DST, EXPH5, ITGA3, ITGA6, ITGB4, KLHL24, KRT14, KRT5, LAMA3, LAMB3, LAMC2, PLEC

Category: Epidermolysis bullosa